Vars1 (MGI:MGI:90675)
GO-CAM causal activity model. Organism: Mus musculus.

Other statements:
- Vars1 (located in mitochondrion (part of brain)) [PMID 14651853]
- Vars1 (located in mitochondrion (part of heart)) [PMID 14651853]
- Vars1 (located in mitochondrion (part of liver)) [PMID 14651853]
- Vars1 (located in mitochondrion (part of metanephros)) [PMID 14651853]